Schema of sortilin regulating EGFR trafficking ()
Sortilin as a new membrane inhibitor of EGFR trafficking for overcoming resistance to EGFR inhibitors in non-small cell lung cancer. Qianping Li, et al. J Thorac Dis. 2018 Sep;10(Suppl 26):S3186-S3191. PMC6186589, F1

A schema of sortilin regulating EGFR trafficking (). Sortilin is mainly localized at the plasma membrane and the trans-Golgi network (TGN). (A) Endocytosis: under normal circumstances, sortilin is essential for EGFR sorting in EGFR endocytosis (B) Exocytosis: upon ligand binding, cell surface EGFRs are activated and internalized, and then either sorted at the early endosome (EE) or cycled continually between the surface of plasma membrane and the TGN via endocytosis and exocytosis. (C) EGFR signaling: the most known EGFR ligand is EGF, which activates the phosphorylation of EGFR tyrosine kinases and downstream signaling pathways, including the Ras/Raf/MEK-ERK/MAP kinase, PI3K/AKT/mTOR, and JAK/STAT pathways, for cell growth, survival, migration, anti-apoptosis, and promoting angiogenesis. Loss of sortilin expression results in failure of EGFR receptor internalization which leads to prolonged or continuous activation of EGFR signaling cascade, enhanced cell proliferation and/or survival, invasion, metastasis, and poor clinical outcomes. The fate of EGFR has important consequences for biological cell outputs: the recycling pathway favoring cell proliferation while the degradative pathway controlling normal cellular homeostasis. Several reported key regulators for each process were listed within this figure (). Additionally, EGFR may translocate to the nucleus and mitochondria although the transport mechanisms remain to be elucidated. EGF, epidermal growth factor; EGFR, epidermal growth factor receptor; ESCRT, endosomal sorting complex required for transport; MVBs, multivesicular bodies; TGN, the trans-Golgi network.

Candidate Homo sapiens genes, from OCR of the figure and alias matching: EGFR, RHO, AGR2, ROR1, MTOR, RAB35, EPS15
